Proposed pathway for metabolism of glycolate and glyoxylate by Moorella sp
Degradation of Glyoxylate and Glycolate with ATP Synthesis by a Thermophilic Anaerobic Bacterium, Moorella sp. Strain HUC22-1 . Shinsuke Sakai, et al. Appl Environ Microbiol. 2008 Mar;74(5):1447-1452. PMC2258637, F1

Proposed pathway for metabolism of glycolate and glyoxylate by Moorella sp. strain HUC22-1, showing a scheme proposed by Friedrich and Schink slightly modified from reference with permission from Blackwell Publishing. 1, malyl-CoA lyase (EC 4.1.3.24); 2, malyl-CoA synthetase (EC 6.2.1.9); 3, malic enzyme (EC 1.1.1.40); 4, pyruvate synthase (EC 1.2.7.1). Fdox, oxidized ferredoxin; Fdred, reduced ferredoxin; X, unidentified electron acceptor.
